An enzyme class
Reactions measured:
- ATP + AMP <-> 2 ADP
- ATP + dAMP <-> ADP + dADP
- ATP + UDP-D-glucuronate <-> ADP + (2R,3R,4R,5R)-2-(6-aminopurin-9-yl)-5-(arsonoethyl)oxolane-3,4-diol
- ATP + (2R,3R,4R,5R)-2-(6-aminopurin-9-yl)-5-(arsonoethyl)oxolane-3,4-diol <-> ADP + (2R,3R,4R,5R)-2-(6-aminopurin-9-yl)-5-(phosphoarsonoethyl)oxolane-3,4-diol
- ATP + 7-Deazaadenosine 5'-monophosphate <-> ADP + 7-Deazaadenosine 5'-diphosphate
- ATP + 3'-deoxy-AMP <-> ADP + 3'-deoxy-ADP
- ATP + Adenine-9-beta-D-arabinofuranoside 5'-monophosphate <-> ADP + Adenine-9-beta-D-arabinofuranoside 5'-diphosphate
- AMP + Adenosine 5-O-(3-thiotriphosphate) <-> ADP + Adenosine 5-O-(3-thiodiphosphate)
- ATP + AMP-alpha-S <-> ADP + ADP-alpha-S
- ATP + CMP <-> ADP + CDP

EC 2.7.4.3, adenylate kinase (SABIO-RK enzyme)
Other names: ATP:AMP phosphotransferase; myokinase; 5'-AMP-kinase; adenylic kinase; adenylokinase
Class: Transferases > Transferring phosphorous-containing groups > Phosphotransferases with a phosphate group as acceptor